A compound

[Properties]
* Formula: C8H14NO4R

[Reactions]
* this compound + H2O <=> Fatty acid + L-Carnitine (R01924, EC 3.1.1.28)

[Pathways]
* Thermogenesis (map04714)

Name of this compound: O-Acylcarnitine
KEGG compound C02301

[Comment]
* Generic compound in reaction hierarchy

[Cross-references]
* PubChem: 5355
* ChEBI: 75659
